EC 3.4.23.12: nepenthesin (BRENDA)
Reaction: Similar to pepsin, but also cleaves on either side of Asp and at Lys-/-Arg
Class: Hydrolases > Acting on peptide bonds (peptidases) > Aspartic endopeptidases
Synonyms: EC 3.4.99.4, More, nepenthacin, nepenthasin;aspartyl endopeptidase, nepenthes aspartic protease, Nepenthesin, nepenthesin I, nepenthesin IIa, nepenthesin IIb, proteinase, nepenthes acid

Amagase, S.; Nakayama, S.; Tsugita, A. Acid protease in Nepenthes. II. Study on the specificity of nepenthesin (1969), J. Biochem., 66, 431-439.
Organisms: Nepenthes sp.
Reaction and mechanism: Similar to pepsin, but also cleaves on either side of Asp and at Lys-/-Arg (predominantly specific for aspartic acid residues at its carboxyl side or at its amino side, also to tyrosine and alanine residues at carboxyl sides)
Natural substrates and products: Peptides + H2O -> ? (preferential cleavage: -Asp, Asp-, Lys-, Ala-)
Substrates and products: EQAGGDATEDFEDVGHSTDAR + H2O -> EQAGGDATED + FEDVGHST + DAR; KDEAASDVK + H2O -> KDEAAS + DVK; KIYKDTEGY + H2O -> KIY + KD + TEGY; LFNQDVDAAVR + H2O -> LFNQDVD + AAVR; LKPVYDSLDAVRR + H2O -> LKPVY + DSL + DAVRR; TGTYDATK + H2O -> TGTYDA + L-Thr-L-Lys; WDEAVNLAK + H2O -> WDEA + VNLAK
Source tissue: pitcher

Steckelberg, R.; Luettge, U.; Weigl, J. Reinigung der Proteinase aus Nepenthes-Kannensaft (1967), Planta, 76, 238-241.
Organisms: Nepenthes dormaniana, Nepenthes mixta, Nepenthes neufvilleana, Nepenthes sp.
Natural substrates and products: Peptides + H2O -> ? (preferential cleavage: -Asp, Asp-, Lys-, Ala-) [Nepenthes sp., Nepenthes dormaniana, Nepenthes neufvilleana, Nepenthes mixta]
Substrates and products: casein + H2O -> ? [Nepenthes sp.]
Inhibitors (-): CoSO4 [Nepenthes dormaniana, Nepenthes mixta, Nepenthes neufvilleana, Nepenthes sp.]; CuCl2 [Nepenthes dormaniana, Nepenthes mixta, Nepenthes neufvilleana, Nepenthes sp.]; HgCl2 [Nepenthes dormaniana, Nepenthes mixta, Nepenthes neufvilleana, Nepenthes sp.]
Source tissue: pitcher [Nepenthes sp., Nepenthes dormaniana, Nepenthes neufvilleana, Nepenthes mixta]
pH optimum: 2.2 [Nepenthes dormaniana, Nepenthes neufvilleana, Nepenthes mixta]
pH range: 1.7-6 [Nepenthes dormaniana, Nepenthes neufvilleana, Nepenthes mixta]
Temperature optimum: 50 °C (pH 2.2) [Nepenthes dormaniana, Nepenthes neufvilleana, Nepenthes mixta]

Amagase, S. Digestive enzymes in insectivorous plants. III. Acid proteases in the genus Nepenthes and Drosera peltata (1972), J. Biochem., 72, 73-81.
Organisms: Drosera peltata, Nepenthes sp.
Reaction and mechanism: Similar to pepsin, but also cleaves on either side of Asp and at Lys-/-Arg (splits peptide bonds at carboxyl and amino sides of aspartic acid residue, at carboxyl side of alanine and probably carboxyl side of lysine) [Drosera peltata]
Natural substrates and products: Peptides + H2O -> ? (preferential cleavage: -Asp, Asp-, Lys-, Ala-) [Drosera peltata, Nepenthes sp.]
Substrates and products: LFNQDVDAAVR + H2O -> LFNQDVD + AAVR [Nepenthes sp.]; LQQKRWDEAA + H2O -> LQQK + L-Arg-L-Trp + DEAA [Nepenthes sp.]; NQDVDAAVRGIK + H2O -> NQDV + L-Asp + AAVRGIK [Nepenthes sp.]; TGTWDAYK + H2O -> TGTWDA + YK [Nepenthes sp.]; Thr-Ile-Asp-Glu + H2O -> Thr-Ile-Asp + Glu [Nepenthes sp.]
pH optimum: 3 [Drosera peltata]
pH range: 1.7-3.2 [Drosera peltata]
Temperature optimum: 37 °C (assay at) [Drosera peltata]
pH stability: 3-9 (40°C, highest stability at pH 3.0-9.0) [Drosera peltata]; 5 (60°C, highest stability at pH 5) [Drosera peltata]
Thermal stability: 40 °C (pH 3.0-9.0) [Drosera peltata]; 60 °C (highest stability at pH 5) [Drosera peltata]

Amagase, S.; Mori, M.; Nakayama, S. Digestive enzymes in insectivorous plants. IV. Enzymatic digestion of insects by Nepenthes secretion and Drosera peltata extract: proteolytic and chitinolytic activities (1972), J. Biochem., 72, 765-767.
Organisms: Drosera peltata, Nepenthes sp.
Natural substrates and products: Peptides + H2O -> ? (preferential cleavage: -Asp, Asp-, Lys-, Ala-) [Drosera peltata, Nepenthes sp.]
Substrates and products: casein + H2O -> ? [Nepenthes sp.]

Jentsch, J. Enzymes from arnivorous plants (Nepenthes). Isolation of the protease nepenthacin (1972), FEBS Lett., 21, 273-276.
Organisms: Nepenthes sp.
Natural substrates and products: Peptides + H2O -> ? (preferential cleavage: -Asp, Asp-, Lys-, Ala-)
Substrates and products: casein + H2O -> ?
Source tissue: pitcher
Temperature optimum: 40 °C (assay at)

Kamesaki, T.; Kajii, E.; Ikemoto, S. Purification of the decomposing enzyme from Nepenthes alata against glycophorin B of human red blood cells by high-performance liquid chromatography (1989), J. Chromatogr., 489, 384-389.
Organisms: Nepenthes alata
Natural substrates and products: Peptides + H2O -> ? (preferential cleavage: -Asp, Asp-, Lys-, Ala-)
Source tissue: pitcher (secretion from)

Takahshi, K.; Chang, W.J.; Ko, J.S. Specific inhibition of acid proteases from brain, kidney, skeletal muscle, and insectivorous plants by diazoacetyl-DL-norleucine methyl ester and by pepstatin (1974), J. Biochem., 76, 897-899.
Organisms: Drosera capensis, Nepenthes ampullaria, Sus scrofa
Natural substrates and products: Peptides + H2O -> ? (preferential cleavage: -Asp, Asp-, Lys-, Ala-) [Sus scrofa, Drosera capensis, Nepenthes ampullaria]
Substrates and products: Bovine hemoglobin + H2O -> ? [Nepenthes ampullaria]
Inhibitors (-): DL-Norleucine methyl ester [Drosera capensis, Nepenthes ampullaria, Sus scrofa]; pepstatin [Drosera capensis, Nepenthes ampullaria, Sus scrofa]

Brodelius, P.E.; Cordeiro, M.; Mercke, P.; Domingos, A.; Clemente, A.; Pais, M.S. Acid proteinase from Nepenthes distillatoria (Badura) (1998), Adv. Exp. Med. Biol., 436, 453-458.
Organisms: Cynara cardunculus
Protein: subsp. flavescens
Natural substrates and products: Peptides + H2O -> ? (preferential cleavage: -Asp, Asp-, Lys-, Ala-)

Athauda, S.B.; Matsumoto, K.; Rajapakshe, S.; Kuribayashi, M.; Kojima, M.; Kubomura-Yoshida, N.; Iwamatsu, A.; Shibata, C.; Inoue, H.; Takahashi, K. Enzymic and structural characterization of nepenthesin, a unique member of a novel subfamily of aspartic proteinases (2004), Biochem. J., 381, 295-306.
Organisms: Nepenthes distillatoria
Substrates and products: acid-denatured haemoglobin + H2O -> ?; oxidized insulin B chain + H2O -> ? (nepenthesin I: 80% cleavage of Phe24-Phe25, 67% cleavage of Glu13-Ala14, 50% cleavage of Leu6-cysteic-acid7, 38% cleavage of Leu15-Tyr16 and 33% cleavage of Tyr16-Leu17)
Inhibitors (-): cupric ions (strong inhibition of nepenthesin I and II by diazoacetyl-DL-norleucine in presence of cupric ions, no inactivation in absence of cupric ions); diazoacetyl-DL-norleucine (strong inhibition of nepenthesin I and II in presence of cupric ions, no inactivation in absence of cupric ions); pepstatin A (0.1 mM, complete inhibition of nepenthesin I and II)
Source tissue: pitcher secretion
Post-translational modification: glycoprotein (nepenthesin I contains 6 potential N-glycosylation sites, nepenthesin II has none)
Subunits: monomer (1 * 35000, nepenthesin II, SDS-PSGE under non-reducing conditions); monomer (1 * 37476, nepenthesin Ia, calculation from nucleotide sequence); monomer (1 * 37511, nepenthesin II, calculation from nucleotide sequence); monomer (1 * 37519, nepenthesin Ib, calculation from nucleotide sequence); monomer (1 * 45000, nepenthesin I, SDS-PSGE under non-reducing conditions)
Molecular weight: 35000 Da (1 * 35000, nepenthesin II, SDS-PSGE under non-reducing conditions); 37476 Da (1 * 37476, nepenthesin Ia, calculation from nucleotide sequence); 37511 Da (1 * 37511, nepenthesin II, calculation from nucleotide sequence); 37519 Da (1 * 37519, nepenthesin Ib, calculation from nucleotide sequence); 45000 Da (nepenthesin II, gel filtration); 51000 Da (nepenthesin I, gel filtration)
pH optimum: 2.6 (reaction with acid-denatured haemoglobin, nepenthesin I and II)
Temperature optimum: 45 °C (nepenthesin II); 55 °C (nepenthesin I)
pI: 3.09 (nepenthesin II, calculation from nucleotide sequence); 3.94 (nepenthesin Ia and Ib, calculation from nucleotide sequence)
Thermal stability: 37 °C (pH 3.0, nepenthesin I loses 4% of its activity after 7 days, nepenthesin II loses 10% of its activity after 7 d); 50 °C (pH 3.0, nepenthesin I loses 40% of its activity after 30 d, nepenthesin II loses 56% of its activity after 30 d)
Cloning: nepenthesin I and II
Purification: nepenthesin I and II

Woessner, J.F. Nepenthesin (2004), Handbook of Proteolytic Enzymes (Barrett, A. J. , Rawlings, N. D. , Woessner, J. F. , eds. )Academic Press, 1, 85-86.
Organisms: Nepenthes distillatoria
Substrates and products: casein + H2O -> ?; Egg albumin + H2O -> ?; Fibrin + H2O -> ?; FVNQHLCGSHLVEALYLVCGERGFFYTPKA + H2O -> FVNQHL + CGSHLVE + Ala-Leu + Tyr + LVCGERGF + FYTPKA (substrate is the insulin B chain); cleavage site specificity with preference for the carboxy and amino sides of Asp, cleavage of the carboxy side of Ala, Leu, Ser, Thr, and Tyr also occurs, and cleavage on the amino side of Ala, Phe, Thr, Tyr, and Lys; Ribonuclease + H2O -> ?
Inhibitors (-): Diazoacetyl-DL-norleucine methyl ester (i.e. DAN); N-(diazoacetyl)-N-(2,4-dinitrophenyl)ethylenediamine; pepstatin
Localisation: extracellular (the enzyme is secreted to the pitcher fluid)
Source tissue: pitcher (secretory gland inside the pitcher); pitcher secretion
Subunits: monomer (1 * 45000)
Molecular weight: 45000 Da (1 * 45000)
pH optimum: 2-3
Purification: by gel filtration, ion exchange chromatography, and pepstatin affinity chromatography, native enzyme to homogeneity
Names used: the enzyme belongs to the A1 peptidase family

Hatano, N.; Hamada, T. Proteome Analysis of Pitcher Fluid of the Carnivorous Plant Nepenthes alata (2008), J. Proteome Res., 7, 809-816.
Organisms: Nepenthes alata
Source tissue: pitcher secretion

Kubota, K.; Metoki, Y.; Athauda, S.B.; Shibata, C.; Takahashi, K. Stability profiles of nepenthesin in urea and guanidine hydrochloride: comparison with porcine pepsin A (2010), Biosci. Biotechnol. Biochem., 74, 2323-2326.
Organisms: Nepenthes alata, Nepenthes distillatoria
Substrates and products: Hemoglobin + H2O -> ? [Nepenthes alata, Nepenthes distillatoria]
Inhibitors (-): dithiothreitol (isoforms nethepsin I, IIa and IIb are completely inactivated in the presence of 40-70 mM dithiothreitol) [Nepenthes distillatoria]
Source tissue: pitcher secretion [Nepenthes alata, Nepenthes distillatoria]
pH stability: 2.9 (at pH 2.9 at 37°C, activity decreased very slowly on longer incubation, about 60% and 30% of the original activity are retained after 30 days and 65 days, respectively) [Nepenthes alata]; 3-10 (when nepenthesin I is incubated at pH 3.0 at 60°C for 30 days, about 30% of the original activity remains. When incubated at pH 3.0-10.0 at 37°C for 30 days, the enzyme retains 80% or more of activity) [Nepenthes distillatoria]
Thermal stability: 53 °C (stable up to 53°C during 1 h of incubation) [Nepenthes alata]
Organic solvents: dithiothreitol (isoforms nethepsin I, IIa and IIb are completely inactivated in the presence of 40-70 mM dithiothreitol) [Nepenthes alata]; guanidine-HCl (completely inactivated in the presence of 3 M, the midpoints of denaturation are 4.3 M, 0.4 M and 1.2 M guanidine-HCl for isoform nethepsin I, IIa and IIb, respectively) [Nepenthes alata, Nepenthes distillatoria]; urea (activity is completely lost in the presence of 5 M urea, the midpoints of denaturation are 1.7 M, 2.4 M and 1.6 M urea for isoform nethepsin I, IIa and IIb, respectively) [Nepenthes alata, Nepenthes distillatoria]
Purification: DEAE-cellulose column chromatography, pepstatin column chromatography, MonoQ column chromatography, and Sephacryl S-200 gel filtration [Nepenthes alata, Nepenthes distillatoria]
Names used: nepenthesin I (isoform) [Nepenthes alata, Nepenthes distillatoria]; nepenthesin IIa (isoform) [Nepenthes alata, Nepenthes distillatoria]; nepenthesin IIb (isoform) [Nepenthes alata, Nepenthes distillatoria]

Fejfarova, K.; Kadek, A.; Mrazek, H.; Hausner, J.; Tretyachenko, V.; Koval, T.; Man, P.; Hasek, J.; Dohnalek, J. Crystallization of nepenthesin I using a low-pH crystallization screen (2016), Acta Crystallogr. Sect. F, 72, 24-28 .
Organisms: Nepenthes gracilis
Inhibitors (-): pepstatin A
Crystal structure: in complex with pepstatin A, hanging drop vapor diffusion method, using either 25% (w/v) PEG 3350, 0.1 M glycine pH 2.5 or 2 M ammonium sulfate, 0.1 M glycine pH 2.5, 0.025% (v/v) dichloromethane
Cloning: expressed in Escherichia coli C41(DE3) cells
Names used: Nep1; nepenthesin I

Yang, M.; Hoeppner, M.; Rey, M.; Kadek, A.; Man, P.; Schriemer, D.C. Recombinant nepenthesin II for hydrogen/deuterium exchange mass spectrometry (2015), Anal. Chem., 87, 6681-6687 .
Organisms: Nepenthes gracilis
Protein: nep2 (Q766C2), nep1 (Q766C3)
Substrates and products: aprataxin and PNKP-like factor + H2O -> ?; Bovine serum albumin + H2O -> ?; isoform nepenthesin I has broad cleavage specificity with the exception of cleavage of C-terminal to proline and tryptophan; isoform nepenthesin II shares the broad cleavage specificity of isoform nepenthesin I, but in addition, it cleaves C-terminal to tryptophan
Inhibitors (-): guanidine hydrochloride (isoform NepII shows about 85% residual activity at 4 M, about 50% residual activity at 5 M, and is completely inhibited at 6 M guanidine hydrochloride; isoform NepI shows about 50% residual activity at 1 M and is completely inhibited at 4 M guanidine hydrochloride); isoform NepII is not inhibited by urea; Urea (isoform NepI shows about 85% residual activity at 4 M and is completely inhibited at 6 M urea)
Source tissue: pitcher fluid
Post-translational modification: glycoprotein
Subunits: monomer (1 * 37497, recombinant mature isoform NepII, MALDI-TOF mass spectrometry); monomer (1 * 37506, recombinant mature isoform NepII, MALDI-TOF mass spectrometry); monomer (1 * 50000, recombinant NepII proenzyme, SDS-PAGE)
Temperature optimum: 50 °C; 55 °C
Temperature range: 37-55 °C (more than 60% activity between 37 and 55°C); 45-70 °C (more than 60% activity between 45 and 70°C)
pH stability: 1.5-4 (the recombinant isoform NepI retains about 45%, 80%, 99%, 85% and 55% activity after 7 days at pH 1.5, 2.0, 3.0 and 4.0, respectively); 1.5-4 (the recombinant isoform NepII retains about 65%, 90%, 100%, 65% and 30% activity after 7 days at pH 1.5, 2.0, 3.0 and 4.0, respectively)
Cloning: isoform Nep II is expressed in Escherichia coli BL21(DE3) cells
Names used: nepenthesin I (isoform); nepenthesin II (isoform); NepI; NEPII

Yilamujiang, A.; Reichelt, M.; Mithoefer, A. Slow food insect prey and chitin induce phytohormone accumulation and gene expression in carnivorous Nepenthes plants (2016), Ann. Bot., 118, 369-375 .
Organisms: Nepenthes alata
Expression: up-regulated (treatment with chitin triggers the expression of nepenthesin I gene similar to jasmonic acid treatment, and induces protease activity in the fluid. Gene expression of isoform Nep I is slightly but significantly upregulated after 12 and 24 h and strongly after 48 h of fruit fly treatment compared with the control)
Source tissue: pitcher secretion
Names used: Nep I; nepenthesin I

Lam, W.; Chong, K.; Anand, G.; Tan, H. In situ proteolytic activity in Nepenthes gracilis pitcher plant traps is affected by both pitcher-extrinsic and pitcher-intrinsic factors (2019), Int. J. Plant Sci., 180, 179-185 .
Organisms: Nepenthes gracilis
Natural substrates and products: Hemoglobin + H2O -> ?
Function: physiological function (the enzyme is the primary constituent of pitcher fluids in the pitcher plant genus Nepenthes and is responsible for the hydrolysis of prey protein)
Expression: down-regulated (the presence of dipteran larvae in the pitcher is correlated with lower fluid proteolytic activity although this effect is absent in pitchers that also have high concentrations of fluid microbes)
Source tissue: pitcher secretion

Saganova, M.; Bokor, B.; Stolarik, T.; Pavlovic, A. Regulation of enzyme activities in carnivorous pitcher plants of the genus Nepenthes (2018), Planta, 248, 451-464 .
Organisms: Nepenthes northiana x Mixta maxima hybrid
Substrates and products: Bovine serum albumin + H2O -> ?
Inhibitors (-): pepstatin
Expression: up-regulated (the highest and most significant induction of gene expression is achieved after addition of NH4Cl, the lowest after addition of chitin)
Source tissue: pitcher secretion
Subunits: x * 50000, SDS-PAGE
Names used: nepenthesin I (isoform); nepenthesin II (isoform); NepI; NEPII

Buch, F.; Kaman, W.E.; Bikker, F.J.; Yilamujiang, A.; Mithoefer, A. Nepenthesin protease activity indicates digestive fluid dynamics in carnivorous nepenthes plants (2015), PLoS ONE, 10, e0118853 .
Organisms: Nepenthes alata, Nepenthes mirabilis
Protein: NEP2 (K4ML82) [Nepenthes mirabilis]
Substrates and products: PFU-093 + H2O -> FITC(Ahx)-L-Val + L-Val + L-Lys-Dbc (FITC(Ahx)-L-Val-L-Val-L-Lys-Dbc) [Nepenthes alata, Nepenthes mirabilis]
Inhibitors (-): 4-(2-aminoethyl)benzenesulfonyl fluoride (about 70% residual activity at 0.1 mM) [Nepenthes mirabilis]; DMSO (about 65% residual activity at 0.1 mM) [Nepenthes mirabilis]; E-64 (about 97% residual activity at 0.02 mM) [Nepenthes mirabilis]; pepstatin A (almost complete inhibition at 0.1 mM) [Nepenthes alata, Nepenthes mirabilis]; Phenanthroline (about 65% residual activity at 0.1 mM) [Nepenthes mirabilis]
Expression: up-regulated (proteolytic activity in pitcher fluid is induced by the phytohormone jasmonic acid but not by salicylic acid) [Nepenthes alata, Nepenthes mirabilis]
Source tissue: pitcher fluid [Nepenthes alata, Nepenthes mirabilis]
Cloning: expressed in Spodoptera frugiperda Sf9 cells [Nepenthes alata, Nepenthes mirabilis]
Names used: Nep II [Nepenthes alata, Nepenthes mirabilis]; nepenthesin II [Nepenthes alata, Nepenthes mirabilis]